Kinetic measurements of one enzymatic reaction
Rhodococcus rhodochrous: haloalkane dehalogenase (EC 3.8.1.5), dhaA (P0A3G2). Source: Steady-state and pre-steady-state kinetic analysis of halopropane conversion by a rhodococcus haloalkane dehalogenase (PMID 12834356).
  forward direction; recombinant; pH 9.4, 30 °C; Km(1,2,3-Trichloropropane) 0.0022 M, kcat/Km(1,2,3-Trichloropropane) 36 M^-1 s^-1, kcat 0.08 s^-1

Reaction: H2O + 1,2,3-Trichloropropane <-> Cl- + 2,3-Dichloropropan-1-ol (SABIO-RK)
MetaNetX Reaction: MNXR133316